Reaction class: C1y-C2x:O1a-*:C1y+C2x-C1y+C2x; C2x-C1y:*-O1a:C1y+C2y-C1y+C2y; O1a-O1a:C1y+*-*+C1y:*-*
KEGG reaction class RC00588 (atom-type changes at the reaction centre, the different atoms and the matched atoms)

[Substrate-product pairs]
Chorismate / Isochorismate

[Reactions]
Chorismate <=> Isochorismate (R01717)
